L-methionine biosynthesis via salvage pathway in Sordaria macrospora (strain ATCC MYA-333 / DSM 997 / K(L3346) / K-hell)

Class: Amino-acid biosynthesis

Sub-pathway: L-methionine from S-methyl-5-thio-alpha-D-ribose 1-phosphate
Step 1 of 6: Methylthioribose-1-phosphate isomerase, gene MRI1, UniProt P0CI29, EC 5.3.1.23
  5-(methylsulfanyl)-alpha-D-ribose 1-phosphate = 5-(methylsulfanyl)-D-ribulose 1-phosphate [RHEA:19989]
  Location: Cytoplasm. Nucleus
  Evidence for the pathway: by sequence model
Step 2 of 6: Methylthioribulose-1-phosphate dehydratase, gene MDE1, UniProt D1ZJC1, EC 4.2.1.109
  5-(methylsulfanyl)-D-ribulose 1-phosphate = 5-methylsulfanyl-2,3-dioxopentyl phosphate + H2O [RHEA:15549]
  Cofactors: Zn(2+)
  Location: Cytoplasm
  Evidence for the pathway: by sequence model
Step 3 of 6: Enolase-phosphatase E1, gene UTR4, UniProt D1ZPB8, EC 3.1.3.77
  5-methylsulfanyl-2,3-dioxopentyl phosphate + H2O = 1,2-dihydroxy-5-(methylsulfanyl)pent-1-en-3-one + phosphate [RHEA:21700]
  Cofactors: Mg(2+)
  Location: Cytoplasm. Nucleus
  Evidence for the pathway: by sequence model
Step 4 of 6: Enolase-phosphatase E1, gene UTR4, UniProt D1ZPB8, EC 3.1.3.77
  5-methylsulfanyl-2,3-dioxopentyl phosphate + H2O = 1,2-dihydroxy-5-(methylsulfanyl)pent-1-en-3-one + phosphate [RHEA:21700]
  Cofactors: Mg(2+)
  Location: Cytoplasm. Nucleus
  Function: Bifunctional enzyme that catalyzes the enolization of 2,3-diketo-5-methylthiopentyl-1-phosphate (DK-MTP-1-P) into the intermediate 2-hydroxy-3-keto-5-methylthiopentenyl-1-phosphate (HK-MTPenyl-1-P), which is then dephosphorylated to form the acireductone 1,2-dihydroxy-3-keto-5-methylthiopentene (DHK-MTPene).
  Evidence for the pathway: by sequence model
